XRCC2 (Homo sapiens): relations recorded in PhosphoSitePlus

XRCC2 has its phosphorylation controlled by ATR [PMID 17525332, 30566856].